PMF1: pathway-derived functional interactions
Reactome functional interaction network. Organism: Homo sapiens.

- PMF1 is acted on by [catalysis, same complex, shared input] PLK1.
- PMF1 is acted on by [catalysis] CCNB1, CCNB2, CDK1, ESPL1.
- PMF1 is acted on by [expression control, same complex, shared input] RAD21.
- PMF1 is acted on by [expression control] BCL3, BRCA1, CCNT2, CTCF, EGR1, EP300, ESR1, FOS, FOSL2, GATA2, GTF2F1, HDAC2, IRF3, JUN, JUND, KAT2A, MEF2C, NFKB1, NFYA, NFYB, NR3C1, PPARGC1A, RXRA, SREBF1, SRF, STAT1, STAT3, TAF1, TAF7, TBP, TCF12, USF2, YY1.
- PMF1 is functionally linked, without direction, to [same complex, same reaction, shared input] CDC42, DIAPH2.
- PMF1 is functionally linked, without direction, to [same complex, shared input] AHCTF1, AURKB, B9D2, BIRC5, BUB1, BUB1B, BUB3, CDC20, CDCA5, CDCA8, CENPA, CENPC, CENPE, CENPF, CENPH, CENPI, CENPK, CENPL, CENPM, CENPN, CENPO, CENPP, CENPQ, CENPS, CENPT, CENPU, CKAP5, CLASP1, CLASP2, CLIP1, DSN1, DYNC1H1, DYNC1I1, DYNC1I2, DYNC1LI1, DYNC1LI2, DYNLL1, DYNLL2, EML4, ERCC6L, INCENP, ITGB3BP, KIF18A, KIF2A, KIF2B, KIF2C, KNL1, KNTC1, MAD1L1, MAD2L1, MAPRE1, MIS12, NDC80, NDE1, NDEL1, NSL1, NUDC, NUF2, NUP107, NUP133, NUP160, NUP37, NUP43, NUP85, NUP98, PAFAH1B1, PDS5A, PDS5B, PPP1CC, RANBP2, RANGAP1, RCC2, RPS27, SEC13, SEH1L, SGO1, SGO2, SKA1, SKA2, SMC1A, SMC3, SPC24, SPC25, SPDL1, STAG1, STAG2, TAOK1, WAPL, XPO1, ZW10, ZWILCH, ZWINT.